Relations of Homo sapiens MYH15 in Comparative Toxicogenomics Database, through Pathway Commons
Pathway Commons computed the links between genes from records about chemicals. Many just mean that two genes share a chemical or a treatment in the cited papers.

MYH15 has its expression controlled by TGFB1 [PMID 30165855].
MYH15 is affected by 17beta-estradiol [PMID 30165855]; BKM120 [PMID 36139627]; CGP 52608 [PMID 28238834]; N(alpha)-methyl-L-tryptophan [PMID 31054353]; aflatoxin B1 [PMID 27153756]; pesticide [PMID 30248838]; sodium arsenite [PMID 28589171]; sotorasib [PMID 36139627]; trametinib [PMID 36139627]; triclosan [PMID 30510588]; urethane [PMID 28818685]; valproic acid [PMID 29154799].
MYH15 is in a complex with RORA.